Flagellum
Organism: Homo sapiens
Source: UniProt location, location

Members (104):
ADAM15, ADGB, AK7, AK9, AKAP3, AKAP4, BBS4, C11orf42, CABCOCO1, CABS1, CABYR, CALM1, CBY1, CBY3, CCDC181, CCDC34, CCDC38, CCDC42, CCDC65, CFAP119, CFAP251, CFAP36, CFAP43, CFAP44, CFAP45, CFAP58, CFAP69, CFAP70, CFAP99, CIBAR1, CIMAP1B, CIMIP4, CLXN, CT55, CUL3, DCDC2C, DLD, DNAAF11, DNAAF19, DNAH1, DNAH7, DNAJB13, DNALI1, DNHD1, DRC3, DRC7, DYNLT4, EFCAB9, FHAD1, FLACC1
FSCB, GARIN2, GAS8, HYDIN, IFT27, IFT74, IFT88, IQCG, IRGC, KIF9, LINC02914, LRRC23, LRRC46, LYZL4, LYZL6, MORN5, MROH2B, MT-RNR2, NEK5, ODF1, ODF2, PMFBP1, QRICH2, ROPN1, ROPN1B, ROPN1L, RSPH10B, RSPH10B2, SCNN1A, SEPTIN10, SEPTIN12, SEPTIN2, SEPTIN4, SEPTIN6, SEPTIN7, SORD, SPAG16, SPAG6, SPATA19, SPATA3, SPATA6, SPEF1, SPEF2, STARD10, TCP11, TCTE1, TEX55, TPPP2, TSSK1B, TSSK3
TSSK4, TTLL1, WDR19, ZMYND12